Complex: NatA N-alpha-acetyltransferase complex, NAA10-NAA15 variant
Organism: Homo sapiens
Complex Portal accession: CPX-6271
Also called: NATH-ARD1 complex

N(alpha)-acetyltransferases responsible for the covalent attachment of an acetyl group (CH3CO) to the free alpha-amino group (NH3+) at the N-terminal end of a polypeptide, one of the most common co-translational modifications. This changes the electrostatic properties of proteins and therefore protein function, stability and localization. NatA co-translationally acetylates N-termini that bear a small amino acid (Ala, Ser, Thr, Cys, and occasionally Val and Gly), which is exposed after methionine cleavage by methionine aminopeptidases.

Gene Ontology: NatA complex (GO:0031415); peptide alpha-N-acetyltransferase activity (GO:0004596); cytoplasm (GO:0005737)

Components:
1. NAA10 (N-alpha-acetyltransferase 10, UniProt P41227)
2. NAA15 (N-alpha-acetyltransferase 15, NatA auxiliary subunit, UniProt Q9BXJ9)

Disease: Premature aging appearance-developmental delay-cardiac arrhythmia syndrome / N-terminal acetyltransferase deficiency (NATD) [MONDO:0010457] An enzymatic deficiency resulting in postnatal growth failure with severe delays and dysmorphic features. It is clinically characterized by wrinkled forehead, prominent eyes, widely opened anterior and posterior fontanels, downsloping palpebral fissures, thickened lids, large ears, flared nares, hypoplastic alae, short columella, protruding upper lip, and microretrognathia. There are also delayed closing of fontanels and broad great toes. Skin is characterized by redundancy or laxity with minimal subcutaneous fat, cutaneous capillary malformations, and very fine hair and eyebrows. Death results from cardiogenic shock following arrhythmia.; Microphthalmia, syndromic, 1 (MCOPS1) / Lenz type [MONDO:0018924] A rare syndrome defined by the canonical features of unilateral or bilateral microphthalmia or anophthalmia and defects in the skeletal and genitourinary systems. Microphthalmia is a disorder of eye formation, ranging from small size of a single eye to complete bilateral absence of ocular tissues (anophthalmia). In many cases, microphthalmia/anophthalmia occurs in association with syndromes that include non-ocular abnormalities. Anomalies of the digits, teeth, and ears are hallmarks of MCOPS1. Intellectual disability ranges from mild to severe, with self-mutilating behaviors and seizures in severely affected MCOPS1 individuals.; Mental retardation, autosomal dominant 50 (MRD50) [MONDO:0030916]: A form of mental retardation, a disorder characterized by significantly below average general intellectual functioning associated with impairments in adaptive behavior and manifested during the developmental period.
EC: 2.3.1.255
Rhea reactions: RHEA:50496, RHEA:50500, RHEA:50504, RHEA:50508, RHEA:50512, RHEA:50516
Evidence: physical interaction evidence used in manual assertion (ECO:0000353); intact:EBI-26376115
References: PMID 15496142, PMID 30054468